Pegozafermin (USAN)
KEGG drug D12327

## Properties
- Formula: C868H1351N239O263S4. C19H34N2O15. C2nH4n+2On+1
- Type: Peptide
- Sequence: MHPIPDSSPL LQFGGQVRQR YLYTDDAQQT EAHLEIREDG TVGGAADQSP ESLLQLKALK PGVIQILGVK TSRFLCQRPD GALYGSLHFD PEACSFRELL LEDGYNVYQS EAHGLPLHLP GNKSPHRDPA PRGPARFLPL PGLPPALPEP PGILAPQPPD VGSSDPLSMV GPTQGASPSY AS (Disulfide bridge: 76-94)

## Efficacy
- Fibroblast growth factor replacement

## Targets
- FGF21

## Classification
- Target-based classification of drugs > Cytokines and receptors > Cytokines > Growth factors (RTK-binding) > FGF21

## Comment
- Treatment of nonalcoholic steatohepatitis and severe hypertriglyceridemia

## Cross-references
- CAS: 2489589-60-6
